# Tolmetin
KEGG drug group DG00747

Class:
* Anti-inflammatory
* DG01906  Anti-inflammatory drug, acetic acid derivatives
* DG01504  Nonsteroidal anti-inflammatory drug (NSAID)
* DG01906  Anti-inflammatory drug, acetic acid derivatives

Members:
* D02355  Tolmetin (USAN/INN)
* D00158  Tolmetin sodium (JAN/USP)  <US>

Comment:
* ATC code: M01AB03 M02AA21
